Curated chemical-gene interactions, Comparative Toxicogenomics Database
Organism: Rattus norvegicus

Effects on cell and tissue processes:
- [[mHA11 affects xenobiotic metabolic process] which results in decreased metabolism of Mephenytoin] which results in decreased abundance of the compound, in Microsomes, Liver (PMID 31145889)

Compound: 4-hydroxymephenytoin (MeSH C025687)
